Pathway: peptidoglycan biosynthesis
Organism: Yersinia pestis

Class: Cell wall biogenesis

Member: D-alanine--D-alanine ligase, gene ddl (YPO0557), UniProt Q8ZIE7, EC 6.3.2.4
  2 D-alanine + ATP = D-alanyl-D-alanine + ADP + phosphate + H(+) [RHEA:11224]
  Cofactors: Mg(2+), Mn(2+)
  Location: Cytoplasm
  Function: Cell wall formation.
  Evidence for the pathway: by sequence model
Member: Phospho-N-acetylmuramoyl-pentapeptide-transferase, gene mraY (YPO0552), UniProt Q8ZIF2, EC 2.7.8.13
  UDP-N-acetyl-alpha-D-muramoyl-L-alanyl-gamma-D-glutamyl-meso-2,6-diaminopimeloyl-D-alanyl-D-alanine + di-trans,octa-cis-undecaprenyl phosphate = di-trans,octa-cis-undecaprenyl diphospho-N-acetyl-alpha-D-muramoyl-L-alanyl-D-glutamyl-meso-2,6-diaminopimeloyl-D-alanyl-D-alanine + UMP [RHEA:28386]
  Cofactors: Mg(2+)
  Location: Cell inner membrane; Multi-pass membrane protein
  Evidence for the pathway: by sequence model
Member: Biosynthetic peptidoglycan transglycosylase, gene mtgA (YPO3552), UniProt Q8ZB72, EC 2.4.99.28
  [GlcNAc-(1->4)-Mur2Ac(oyl-L-Ala-gamma-D-Glu-L-Lys-D-Ala-D-Ala)](n)-di-trans,octa-cis-undecaprenyl diphosphate + beta-D-GlcNAc-(1->4)-Mur2Ac(oyl-L-Ala-gamma-D-Glu-L-Lys-D-Ala-D-Ala)-di-trans,octa-cis-undecaprenyl diphosphate = [GlcNAc-(1->4)-Mur2Ac(oyl-L-Ala-gamma-D-Glu-L-Lys-D-Ala-D-Ala)](n+1)-di-trans,octa-cis-undecaprenyl diphosphate + di-trans,octa-cis-undecaprenyl diphosphate + H(+) [RHEA:23708]
  Location: Cell inner membrane; Single-pass membrane protein
  Evidence for the pathway: by sequence model
Member: UDP-N-acetylglucosamine 1-carboxyvinyltransferase, gene murA (YPO3569), UniProt Q8ZB56, EC 2.5.1.7
  phosphoenolpyruvate + UDP-N-acetyl-alpha-D-glucosamine = UDP-N-acetyl-3-O-(1-carboxyvinyl)-alpha-D-glucosamine + phosphate [RHEA:18681]
  Location: Cytoplasm
  Evidence for the pathway: by sequence model
Member: UDP-N-acetylenolpyruvoylglucosamine reductase, gene murB (YPO3760), UniProt Q8ZAN4, EC 1.3.1.98
  UDP-N-acetyl-alpha-D-muramate + NADP(+) = UDP-N-acetyl-3-O-(1-carboxyvinyl)-alpha-D-glucosamine + NADPH + H(+) [RHEA:12248]
  Cofactors: FAD
  Location: Cytoplasm
  Evidence for the pathway: by sequence model
Member: UDP-N-acetylmuramate--L-alanine ligase, gene murC (YPO0556), UniProt Q8ZIE8, EC 6.3.2.8
  UDP-N-acetyl-alpha-D-muramate + L-alanine + ATP = UDP-N-acetyl-alpha-D-muramoyl-L-alanine + ADP + phosphate + H(+) [RHEA:23372]
  Location: Cytoplasm
  Function: Cell wall formation.
  Evidence for the pathway: by sequence model
Member: UDP-N-acetylmuramoylalanine--D-glutamate ligase, gene murD (YPO0553), UniProt Q8ZIF1, EC 6.3.2.9
  UDP-N-acetyl-alpha-D-muramoyl-L-alanine + D-glutamate + ATP = UDP-N-acetyl-alpha-D-muramoyl-L-alanyl-D-glutamate + ADP + phosphate + H(+) [RHEA:16429]
  Location: Cytoplasm
  Function: Cell wall formation. Catalyzes the addition of glutamate to the nucleotide precursor UDP-N-acetylmuramoyl-L-alanine (UMA).
  Evidence for the pathway: by sequence model
Member: UDP-N-acetylmuramoyl-L-alanyl-D-glutamate--2,6-diaminopimelate ligase, gene murE (YPO0550), UniProt Q8ZIF4, EC 6.3.2.13
  UDP-N-acetyl-alpha-D-muramoyl-L-alanyl-D-glutamate + meso-2,6-diaminopimelate + ATP = UDP-N-acetyl-alpha-D-muramoyl-L-alanyl-gamma-D-glutamyl-meso-2,6-diaminopimelate + ADP + phosphate + H(+) [RHEA:23676]
  Cofactors: Mg(2+)
  Location: Cytoplasm
  Evidence for the pathway: by sequence model
Member: UDP-N-acetylglucosamine--N-acetylmuramyl-(pentapeptide) pyrophosphoryl-undecaprenol N-acetylglucosamine transferase, gene murG (YPO0555), UniProt Q8ZIE9, EC 2.4.1.227
  di-trans,octa-cis-undecaprenyl diphospho-N-acetyl-alpha-D-muramoyl-L-alanyl-D-glutamyl-meso-2,6-diaminopimeloyl-D-alanyl-D-alanine + UDP-N-acetyl-alpha-D-glucosamine = di-trans,octa-cis-undecaprenyl diphospho-[N-acetyl-alpha-D-glucosaminyl-(1->4)]-N-acetyl-alpha-D-muramoyl-L-alanyl-D-glutamyl-meso-2,6-diaminopimeloyl-D-alanyl-D-alanine + UDP + H(+) [RHEA:31227]
  Location: Cell inner membrane; Peripheral membrane protein; Cytoplasmic side
  Evidence for the pathway: by sequence model
Member: Glutamate racemase, gene murI (YPO3909), UniProt Q8ZAA2, EC 5.1.1.3
  L-glutamate = D-glutamate [RHEA:12813]
  Evidence for the pathway: by sequence model
